An enzyme

The enzyme described above: Transferred to 1.14.20.6
EC 1.14.11.23
Class: Oxidoreductases > Acting on paired donors, with incorporation or reduction of molecular oxygen > With 2-oxoglutarate as one donor, and incorporation of one atom of oxygen into each donor

Comment
  Transferred entry: flavonol synthase. Now EC 1.14.20.6, flavonol synthase

History
  EC 1.14.11.23 created 2004, deleted 2018
